Indole-3-acetamide (cpd01747) in ModelSEED biochemistry

formula C10H10N2O, charge 0, mass 174.0; SMILES NC(=O)Cc1c[nH]c2ccccc12; InChIKey ZOAMBXDOGPRZLP-UHFFFAOYSA-N

Synonyms: (Indol-3-yl)acetamide; (indol-3-yl)acetamide; 1H-indole-3-acetamide; 2-(1H-indol-3-yl)acetamide; 3-indoleacetamide; indoleacetamide

KEGG C02693; MetaCyc CPD-237; ChEBI 16031; BiGG iad

Formed in:
- O2 + L-Tryptophan => H2O + CO2 + Indole-3-acetamide (rxn00479, EC 1.13.12.3)
Consumed in:
- H2O + Indole-3-acetamide => NH3 + Indoleacetate (rxn02222, EC 3.5.1.4)
- Indole-3-acetamide <=> H2O + 3-Indoleacetonitrile (rxn02823, EC 4.2.1.84)